saponin biosynthesis IV

Organisms with evidence: Medicago truncatula
Source: PlantCyc 17.0

Reaction steps:
1. UDP-α-D-glucose + soyasapogenol E => soyasapogenol E-23-O-β-D-glucoside + UDP + H+ (EC 2.4.1; RXN-19690)
   no enzyme is linked to this step in the database
2. UDP-α-D-glucose + soyasapogenol B => soyasapogenol B-3-O-β-D-glucoside + UDP + H+ (EC 2.4.1; RXN-19689)
   no enzyme is linked to this step in the database
3. UDP-α-D-glucose + soyasapogenol B => soyasapogenol B-22-O-β-D-glucoside + UDP + H+ (EC 2.4.1; RXN-19688)
   no enzyme is linked to this step in the database
4. UDP-α-D-glucose + medicagenate => medicagenate-28-O-β-D-glucoside + UDP + H+ (EC 2.4.1; RXN-19687)
   no enzyme is linked to this step in the database
5. UDP-α-D-glucose + hederagenin => hederagenin-28-O-β-D-glucoside + UDP (EC 2.4.1; RXN-19686)
   no enzyme is linked to this step in the database
6. UDP-α-D-glucose + soyasapogenol E => soyasapogenol-E-3-O-β-D-glucoside + UDP + H+ (EC 2.4.1; RXN-9038)
   enzyme: soyasapogenol E UDP-glucosyltransferase [Medicago truncatula], encoded by UGT73K1
7. UDP-α-D-glucose + soyasapogenol B => soyasapogenol-B-23-O-β-D-glucoside + UDP + H+ (EC 2.4.1; RXN-9037)
   enzyme: soyasapogenol B UDP-glucosyl transferase [Medicago truncatula], encoded by UGT73K1
8. UDP-α-D-glucose + hederagenin => hederagenin-3-O-β-D-glucoside + UDP + H+ (EC 2.4.1; RXN-9036)
   enzyme: hederagenin UDP-glucosytransferase [Medicago truncatula], encoded by UGT73K1
   enzyme: hederagenin UDP-glucosyltransferase [Medicago truncatula], encoded by UGT71G1
9. UDP-α-D-glucose + medicagenate => medicagenate-23-O-β-D-glucoside + UDP (EC 2.4.1; RXN-9035)
   enzyme: medicagenate UDP-glucosyltransferase [Medicago truncatula], encoded by UGT71G1

Genes (2): UGT73K1, UGT71G1

Identifier: PWY-5774
Pathway class: Triterpenoid Biosynthesis
Expected taxonomic range: Embryophyta
References: PMID 15743451, 12475612, 17141815, 17317337, 12951488, 10985074, 10919372, 12492844, 17610116, 17006971, 11830145

Summary:
Triterpene saponins, a class of secondary metabolites found primarily in dicotyledonous plants [PMID 12475612] (but also produced in some lower marine animals ), help plants to defend themselves against a variety of biotic threats, including microbes, insects, and other plants [PMID 12475612], (see refs in: [PMID 17141815]). They also impact the palatability and digestibility of plants to specific animals, including grazing ruminants [PMID 10552705, 8726748]. In addition, many saponins have pharmaceutical benefits such as anticancer [PMID 17317337], hepatoprotective [PMID 12951488], hemolytic [PMID 10985074], anti-viral [PMID 10919372], or other medicinal properties (see refs in [PMID 15743451]). Medicago truncatula, a model legume, produces over 30 different saponins. Methyl jasmonate (MeJA), a hormone involved in plant biotic stress responses, induces saponin accumulation in Medicago truncatula cell suspension cultures [PMID 12492844]. This suggests a protective role for these compounds. Some attempts have been made to test the role of Medicago saponins in plant defense [PMID 17610116] and medical applications [PMID 17006971] and to determine the structure-activity relationships of the bioactive substances [PMID 17006971, 16619355]. All triterpene saponins made in plants originate from (3S)-2,3-epoxy-2,3-dihydrosqualene, but a series of different oxidations, glycosylations, and other modifications lead to the production of a great number of different compounds. Most plants only produce a subset of the total array of triterpene saponins, but multiple species may synthesize the same compound. At least five different aglycone sapogenins derived from β-amyrin, namely medicagenic acid, soyasapogenol B, soyasapogenol E, hederagenin, and bayogenin undergo various glycosylations to produce the triterpene saponins found in Medicago truncatula [PMID 11830145]. Although an enzyme β-amyrin synthase responsible for beta-amyrin synthesis has been characterized in M. truncatula, [PMID 12492844], many of the downstream steps in sapogenin and saponin formation are poorly understood. However, two glycosyltransferases, UGT73K1 and UGT71G1 responsible for the glucosylation of some of the aglycone saponins have been isolated based on transcript and metabolite profiling. In vitro assays were used to characterize their biochemical activities, but, unfortunately, the exact location of the glucosylation on the substrate could often not be determined using mass spectrometry. In addition, some unexpected compounds serve as good substrates for UGT71G1 in vitro. Therefore, additional factors, such as changes in transcript expression levels and saponin abundance in response to MeJA have to be considered to make hypotheses about the in vivo substrate preferences and regiospecificity of UGT73K1 and UGT71G1 [PMID 15743451].
